Organism: Streptococcus agalactiae serotype Ia (strain ATCC 27591 / A909 / CDC SS700)

Sub-pathway: biotin from 7,8-diaminononanoate
Step 2 of 2: Biotin synthase, gene bioB (SAK_0566), UniProt Q3K2Q5, EC 2.8.1.6
  (4R,5S)-dethiobiotin + (sulfur carrier)-SH + 2 reduced [2Fe-2S]-[ferredoxin] + 2 S-adenosyl-L-methionine = (sulfur carrier)-H + biotin + 2 5'-deoxyadenosine + 2 L-methionine + 2 oxidized [2Fe-2S]-[ferredoxin] [RHEA:22060]
  Cofactors: [4Fe-4S] cluster, [2Fe-2S] cluster
  Evidence for the pathway: by sequence model

Pathway: biotin biosynthesis (cofactor biosynthesis) in Streptococcus agalactiae serotype Ia (strain ATCC 27591 / A909 / CDC SS700).
